Pathway figure: The isoprenoid biosynthetic pathway
Paper: Simultaneous Quantitation of Isoprenoid Pyrophosphates in Plasma and Cancer Cells Using LC-MS/MS. Yashpal S. Chhonker, et al. Molecules. 2018 Dec;23(12):3275. PMC6321327, Figure 1

Caption: The isoprenoid biosynthetic pathway. Geranyl pyrophosphate (GPP), farnesyl pyrophosphate (FPP), and geranylgeranyl pyrophosphate (GGPP) are key intermediates in the IBP.
